EPO Signaling Pathway (SMP0069678, PW070692)

Organism: Homo sapiens
Category: Protein Pathway / Cytokine Signaling; Kinase Signaling; Gene Regulatory; Cellular Response

Description:
The hormone erythropoietin, is a 166 amino acid protein with an apparent molecular weight in its native form of 39,000 Da. The molecule is heavily glycosylated since its mass derived from its amino acid content is 18,398. The selective interaction of a hormone with its target cells is usually mediated by cell membrane receptors specific for the particular hormone. Erythropoietin-responsive cells have a trypsin-sensitive receptor for the hormone which requires protein synthesis for its maintenance. Erythropoietin-responsive cells can interact with other hematopoietic growth factors, and such interactions may lead to competition for pathway-specific differentiation, particularly under conditions of high cell density. The amino-terminal region of the hormone is not involved in receptor binding.

Proteins:
Tyrosine-protein phosphatase non-receptor type 6 (PTPN6, P29350); ETS domain-containing protein Elk-1 (ELK1, P19419); Dual specificity mitogen-activated protein kinase kinase 1 (MAP2K1, Q02750); Mitogen-activated protein kinase 3 (MAPK3, P27361); Erythropoietin (EPO, P01588); Erythropoietin receptor (EPOR, P19235); SHC-transforming protein 1 (SHC1, P29353); Growth factor receptor-bound protein 2 (GRB2, P62993); Proto-oncogene c-Fos (FOS, P01100); Tyrosine-protein kinase JAK2 (JAK2, O60674); RAF proto-oncogene serine/threonine-protein kinase (RAF1, P04049); Signal transducer and activator of transcription 5A (STAT5A, P42229); 1-phosphatidylinositol 4,5-bisphosphate phosphodiesterase gamma-1 (PLCG1, P19174); Son of sevenless homolog 1 (SOS1, Q07889); GTPase HRas (HRAS, P01112); Mitogen-activated protein kinase 8 (MAPK8, P45983); Transcription factor AP-1 (JUN, P05412)

Metabolites:
Guanosine diphosphate; Guanosine triphosphate

Reactions and transport:
1. Transport: Signal transducer and activator of transcription 5A (STAT5A) [Nucleus] => Signal transducer and activator of transcription 5A (STAT5A)

Regulation:
[Erythropoietin:Erythropoietin receptor:1-phosphatidylinositol 4,5-bisphosphate phosphodiesterase gamma-1:Tyrosine-protein kinase JAK2:Tyrosine-protein phosphatase non-receptor type 6] activates (+) STAT5A homodimer complex
1-phosphatidylinositol 4,5-bisphosphate phosphodiesterase gamma-1 activates (+) [Erythropoietin:Erythropoietin receptor:1-phosphatidylinositol 4,5-bisphosphate phosphodiesterase gamma-1:Tyrosine-protein kinase JAK2:Tyrosine-protein phosphatase non-receptor type 6]
[Erythropoietin:Erythropoietin receptor:1-phosphatidylinositol 4,5-bisphosphate phosphodiesterase gamma-1:Tyrosine-protein kinase JAK2:Tyrosine-protein phosphatase non-receptor type 6] activates (+) SHC-transforming protein 1 (SHC1)
STAT5A homodimer complex activates (+) [Erythropoietin:Erythropoietin receptor:1-phosphatidylinositol 4,5-bisphosphate phosphodiesterase gamma-1:Tyrosine-protein kinase JAK2:Tyrosine-protein phosphatase non-receptor type 6]
[Growth factor receptor-bound protein 2:SHC-transforming protein 1:Son of sevenless homolog 1] activates (+) Guanosine diphosphate
SHC-transforming protein 1 activates (+) [Growth factor receptor-bound protein 2:SHC-transforming protein 1:Son of sevenless homolog 1]
Guanosine triphosphate activates (+) Guanosine diphosphate
GTPase HRas with GTP activates (+) GTPase HRas with GDP
RAF proto-oncogene serine/threonine-protein kinase (RAF1) activates (+) Dual specificity mitogen-activated protein kinase kinase 1 (MAP2K1)
Mitogen-activated protein kinase 8 (MAPK8) activates (+) [Transcription factor AP-1:Proto-oncogene c-Fos]
Mitogen-activated protein kinase 3 (MAPK3) activates (+) ETS domain-containing protein Elk-1 (ELK1)
Dual specificity mitogen-activated protein kinase kinase 1 (MAP2K1) activates (+) Mitogen-activated protein kinase 3 (MAPK3)
GTPase HRas (HRAS) with GTP activates (+) RAF proto-oncogene serine/threonine-protein kinase (RAF1)

References:
PMID 25887776, PMID 27164096, PMID 23028796, PMID 15534001, PMID 7719937, PMID 14702039, PMID 9799793, PMID 28283061, PMID 3838366, PMID 12746455, PMID 2163695, PMID 2163696, PMID 2167438